Organism: Saccharomyces cerevisiae
Source: iPTMnet
Note: the organism is that of the substrates

Substrates (phosphorylation sites) (24):
- ATG19 (Atg19p): S243 (PhosphoGRID); S246 (PhosphoGRID); PMID 17287358, 21177495
- BSP1 (Bsp1p): S220 (PhosphoGRID); PMID 18407956, 21177495
- DOT6 (Dot6p): S481 (PhosphoGRID); PMID 18407956, 19779198, 21177495
- GAT1 (Gat1p): S360 (PhosphoGRID); PMID 21177495
- GIC2 (Gic2p): S176 (PhosphoGRID); S345 (PhosphoGRID); PMID 21177495, 17287358, 19684113, 19779198, 19795423, 19823750
- LAG1 (sphingosine N-acyltransferase LAG1): S23 (PhosphoGRID); S24 (PhosphoGRID); PMID 17563356, 19684113, 19779198, 21177495, 17330950, 18407956
- MLF3 (Mlf3p): S315 (PhosphoGRID); PMID 21177495
- MPP10 (rRNA-processing protein MPP10): S176 (PhosphoGRID); S177 (PhosphoGRID); PMID 17287358, 17330950, 17563356, 18407956, 19684113, 19779198, 19795423, 19823750, 20702584, 21177495
- MSS4 (1-phosphatidylinositol-4-phosphate 5-kinase): S225 (PhosphoGRID); T222 (PhosphoGRID); PMID 19684113, 19779198, 20702584, 21177495, 17330950, 20489023
- NOP4 (mRNA-binding ribosome biosynthesis protein NOP4): S247 (PhosphoGRID); PMID 17330950, 19779198, 20702584, 21177495
- NUP60 (FG-nucleoporin NUP60): S162 (PhosphoGRID); PMID 18407956, 19779198, 19795423, 19823750, 21177495
- PAL2 (Pal2p): S315 (PhosphoGRID); PMID 17287358, 19684113, 19779198, 19795423, 19823750, 21177495
- RKM1 (protein-lysine N-methyltransferase): S67 (PhosphoGRID); PMID 21177495
- SBE2 (Sbe2p): S715 (PhosphoGRID); Y713 (PhosphoGRID); PMID 21177495
- SHP1 (protein phosphatase regulator SHP1): S108 (PhosphoGRID); PMID 11875433, 17563356, 19684113, 19795423, 19823750, 21177495
- SKP1 (SCF ubiquitin ligase subunit SKP1): S49 (PhosphoGRID); PMID 19684113, 19779198, 21177495
- SPC29 (Spc29p): S39 (PhosphoGRID); S40 (PhosphoGRID); PMID 21177495, 19795423, 19823750
- UBP3 (mRNA-binding ubiquitin-specific protease UBP3): S339 (PhosphoGRID); PMID 18407956, 19795423, 19823750, 21177495
- VIP1 (inositol polyphosphate kinase VIP1): S1121 (PhosphoGRID); PMID 21177495
- YHP1 (Yhp1p): S325 (PhosphoGRID); T317 (PhosphoGRID); PMID 21177495, 19795423, 19823750
- YLR257W (uncharacterized protein): S252 (PhosphoGRID); PMID 17563356, 21177495
- YTA6 (putative AAA family ATPase YTA6): T352 (PhosphoGRID); PMID 21177495
- ZEO1 (Zeo1p): S89 (PhosphoGRID); PMID 19684113, 19795423, 19823750, 21177495
- ZRG8 (Zrg8p): S365 (PhosphoGRID); PMID 17287358, 21177495

Enzyme: PTK1
